Pathway figure: Hypothesized hyperinsulinemia-induced cancerogenetic mechanisms
Paper: Hyperinsulinemia Promotes Esophageal Cancer Development in a Surgically-Induced Duodeno-Esophageal Reflux Murine Model. Diletta Arcidiacono, et al. Int J Mol Sci. 2018 Apr;19(4):1198. PMC5979452, Figure 8
Automatic matches of the figure's words to Homo sapiens gene names (unchecked): MAPK10, MAPK3, MAPK13, MAPK8, MAPK14, MAPK1, RPS6KB2, EGFR, RPS6KB1, PIK3CG, PIK3R3, PIK3CB, AKT3, AKT2, AKT1, TYR, PIK3CD, MAPK9, ERBB3, PIK3R4, IGF1R, MAPK11, MAPK12, ERBB2, IRS1, PIK3R6, PIK3R5, PIK3CA, ERBB4

Caption: Hypothesized hyperinsulinemia-induced cancerogenetic mechanisms. Insulin and insulin-like growth factor 1 are closely related hormones that control different aspects of growth and metabolism in many organisms. At physiological levels, insulin and IGF-1 fully activate their cognate receptors and IGF-1 can also activate IR/IGF1R hybrid receptors. At supraphysiological levels they can also bind and activate each other’s’ receptor in cell culture models, although with reduced affinity. Activated IR/IGF1R receptors phosphorylate target proteins such as Insulin Receptor Substrate (IRSs) proteins on selective tyrosine residues (Tyr) that serve as docking sites for downstream effector molecules. Phosphorylated IRS1 activates the metabolic PI3K/Akt pathway. Activated Akt regulates glucose metabolism and induces the mitogenic (ERK/MAPK) pathway involved in carcinogenic mechanism. Serine (Ser)/Threonine phosphorylation of the IRS proteins is a key negative-feedback control mechanism that uncouples the IRS proteins from their upstream and downstream effectors and terminates signal transduction in response to insulin, under physiological conditions. Analogous mechanisms are involved in the molecular pathophysiology of insulin resistance by activating serine/threonine IRS kinases (such as the p70S6K) that phosphorylate the IRS proteins and inhibit their function. Hyperinsulinemia is responsible of receptors hyperactivation inducing IR, IGF1R, and ERK over-expression. HER2 signal activation is known to have a pivotal role in esophageal cancerogenesis and disease progression. Hyperinsulinemia is able to induce also HER2 overexpression. HER2 is the preferential dimerization partner of other members of the ErbB family and other growth factor receptors. A cross-talk between HER2 and IGF1R signaling pathway has been proven in breast cancer through an heterodimerization mechanism. An analogous mechanism is proposed also in this context, in which hyperinsulinemia-induced IGF1R overexpression might enhance the possibility to form HER2/IGF1R heterodimers, promoting mitogenic pathway activation and, in turn, cancer.
